Magnetite Nanoparticles (part 5 of 6)
Mus musculus, Comparative Toxicogenomics Database, MeSH D058185

- [Succimer binds to Magnetite Nanoparticles] which results in decreased expression of RBFOX1 mRNA (PMID 21641980)
- [Succimer binds to Magnetite Nanoparticles] which results in decreased expression of RBL1 mRNA (PMID 21641980)
- [Succimer binds to Magnetite Nanoparticles] which results in decreased expression of RBM25 mRNA (PMID 21641980)
- [Succimer binds to Magnetite Nanoparticles] which results in decreased expression of RBM26 mRNA (PMID 21641980)
- [Succimer co-treated with Magnetite Nanoparticles] results in decreased expression of RBM26 mRNA (PMID 26378955)
- [Succimer binds to Magnetite Nanoparticles] which results in decreased expression of RBM3 mRNA (PMID 21641980)
- [Succimer binds to Magnetite Nanoparticles] which results in decreased expression of RBM39 mRNA (PMID 21641980)
- [Succimer binds to Magnetite Nanoparticles] which results in decreased expression of RBM5 mRNA (PMID 21641980)
- [Succimer co-treated with Magnetite Nanoparticles] results in decreased expression of RBM5 mRNA (PMID 26378955)
- [Succimer binds to Magnetite Nanoparticles] which results in decreased expression of RC3H2 mRNA (PMID 21641980)
- [Succimer co-treated with Magnetite Nanoparticles] affects the expression of RC3H2 mRNA (PMID 26378955)
- [Succimer binds to Magnetite Nanoparticles] which results in increased expression of RCAN1 mRNA (PMID 21641980)
- [Succimer co-treated with Magnetite Nanoparticles] results in increased expression of RCN2 mRNA (PMID 26378955)
- [Succimer binds to Magnetite Nanoparticles] which results in increased expression of REEP3 mRNA (PMID 21641980)
- [Succimer binds to Magnetite Nanoparticles] which results in increased expression of RELB mRNA (PMID 21641980)
- [Succimer co-treated with Magnetite Nanoparticles] results in decreased expression of REST mRNA (PMID 26378955)
- [Succimer binds to Magnetite Nanoparticles] which results in decreased expression of REV3L mRNA (PMID 21641980)
- [Succimer co-treated with Magnetite Nanoparticles] results in decreased expression of REV3L mRNA (PMID 26378955)
- [Succimer binds to Magnetite Nanoparticles] which results in increased expression of RFTN2 mRNA (PMID 21641980)
- [Succimer binds to Magnetite Nanoparticles] which results in decreased expression of RFX7 mRNA (PMID 21641980)
- [Succimer binds to Magnetite Nanoparticles] which results in increased expression of RGS16 mRNA (PMID 21641980)
- [Succimer co-treated with Magnetite Nanoparticles] results in increased expression of RGS16 mRNA (PMID 26378955)
- [Succimer binds to Magnetite Nanoparticles] which results in increased expression of RGS18 mRNA (PMID 21641980)
- [Succimer binds to Magnetite Nanoparticles] which results in increased expression of RHOC mRNA (PMID 21641980)
- [Succimer binds to Magnetite Nanoparticles] which results in decreased expression of RHOF mRNA (PMID 21641980)
- [Succimer binds to Magnetite Nanoparticles] which results in increased expression of RHOF mRNA (PMID 21641980)
- [Succimer binds to Magnetite Nanoparticles] which results in decreased expression of RHOQ mRNA (PMID 21641980)
- [Succimer co-treated with Magnetite Nanoparticles] results in increased expression of RHOV mRNA (PMID 26378955)
- [Succimer binds to Magnetite Nanoparticles] which results in decreased expression of RIF1 mRNA (PMID 21641980)
- [Succimer binds to Magnetite Nanoparticles] which results in increased expression of RIGI mRNA (PMID 21641980)
- [Succimer co-treated with Magnetite Nanoparticles] results in increased expression of RIGI mRNA (PMID 26378955)
- [Succimer binds to Magnetite Nanoparticles] which results in increased expression of RILPL2 mRNA (PMID 21641980)
- [Succimer binds to Magnetite Nanoparticles] which results in increased expression of RIMS2 mRNA (PMID 21641980)
- [Succimer co-treated with Magnetite Nanoparticles] results in increased expression of RIMS2 mRNA (PMID 26378955)
- [Succimer binds to Magnetite Nanoparticles] which results in decreased expression of RIN1 mRNA (PMID 21641980)
- [Succimer binds to Magnetite Nanoparticles] which results in decreased expression of RMND1 mRNA (PMID 21641980)
- [Succimer binds to Magnetite Nanoparticles] which results in decreased expression of RMND5A mRNA (PMID 21641980)
- [Succimer co-treated with Magnetite Nanoparticles] results in decreased expression of RMND5A mRNA (PMID 26378955)
- [Succimer co-treated with Magnetite Nanoparticles] results in increased expression of RNASE1 mRNA (PMID 26378955)
- [Succimer binds to Magnetite Nanoparticles] which results in decreased expression of RNASE4 mRNA (PMID 21641980)
- [Succimer co-treated with Magnetite Nanoparticles] results in increased expression of RNF122 mRNA (PMID 26378955)
- [Succimer binds to Magnetite Nanoparticles] which results in decreased expression of RNF144B mRNA (PMID 21641980)
- [Succimer co-treated with Magnetite Nanoparticles] affects the expression of RNF144B mRNA (PMID 26378955)
- [Succimer binds to Magnetite Nanoparticles] which results in increased expression of RNF183 mRNA (PMID 21641980)
- [Succimer co-treated with Magnetite Nanoparticles] results in increased expression of RNF183 mRNA (PMID 26378955)
- [Succimer binds to Magnetite Nanoparticles] which results in increased expression of RNF19B mRNA (PMID 21641980)
- [Succimer co-treated with Magnetite Nanoparticles] results in increased expression of RNF19B mRNA (PMID 26378955)
- [Polyethyleneimine co-treated with Magnetite Nanoparticles] results in decreased expression of RNF24 mRNA (PMID 26378955)
- [Succimer co-treated with Magnetite Nanoparticles] results in decreased expression of RNF24 mRNA (PMID 26378955)
- [Succimer co-treated with Magnetite Nanoparticles] results in decreased expression of RNF38 mRNA (PMID 26378955)
- [Succimer co-treated with Magnetite Nanoparticles] results in increased expression of RNF39 mRNA (PMID 26378955)
- [Succimer co-treated with Magnetite Nanoparticles] results in decreased expression of RNF6 mRNA (PMID 26378955)
- [Succimer co-treated with Magnetite Nanoparticles] affects the expression of RO60 mRNA (PMID 26378955)
- [Succimer co-treated with Magnetite Nanoparticles] results in decreased expression of ROCK1 mRNA (PMID 26378955)
- [Succimer binds to Magnetite Nanoparticles] which results in decreased expression of RP2 mRNA (PMID 21641980)
- [Succimer binds to Magnetite Nanoparticles] which results in decreased expression of RPL30 mRNA (PMID 21641980)
- [Succimer binds to Magnetite Nanoparticles] which results in decreased expression of RPL5 mRNA (PMID 21641980)
- [Succimer binds to Magnetite Nanoparticles] which results in decreased expression of RPS17 mRNA (PMID 21641980)
- [Succimer binds to Magnetite Nanoparticles] which results in decreased expression of RPS24 mRNA (PMID 21641980)
- [Succimer binds to Magnetite Nanoparticles] which results in increased expression of RPS6KA2 mRNA (PMID 21641980)
- [Succimer binds to Magnetite Nanoparticles] which results in decreased expression of RPS6KA5 mRNA (PMID 21641980)
- [Succimer binds to Magnetite Nanoparticles] which results in decreased expression of RPS6KB1 mRNA (PMID 21641980)
- [Succimer binds to Magnetite Nanoparticles] which results in increased expression of RSAD2 mRNA (PMID 21641980)
- [Succimer co-treated with Magnetite Nanoparticles] results in increased expression of RSAD2 mRNA (PMID 26378955)
- [Succimer binds to Magnetite Nanoparticles] which results in decreased expression of RSC1A1 mRNA (PMID 21641980)
- [Succimer co-treated with Magnetite Nanoparticles] results in decreased expression of RSF1 mRNA (PMID 26378955)
- [Succimer binds to Magnetite Nanoparticles] which results in decreased expression of RSRC2 mRNA (PMID 21641980)
- [Succimer binds to Magnetite Nanoparticles] which results in increased expression of RTEL1 mRNA (PMID 21641980)
- [Succimer co-treated with Magnetite Nanoparticles] results in increased expression of RTEL1 mRNA (PMID 26378955)
- [Succimer binds to Magnetite Nanoparticles] which results in decreased expression of RTN4 mRNA (PMID 21641980)
- [Succimer binds to Magnetite Nanoparticles] which results in increased expression of RTP4 mRNA (PMID 21641980)
- [Succimer binds to Magnetite Nanoparticles] which results in decreased expression of RUFY3 mRNA (PMID 21641980)
- [Succimer binds to Magnetite Nanoparticles] which results in decreased expression of RUNX2 mRNA (PMID 21641980)
- [Succimer co-treated with Magnetite Nanoparticles] results in decreased expression of RUNX2 mRNA (PMID 26378955)
- [Succimer binds to Magnetite Nanoparticles] which results in decreased expression of S100A10 mRNA (PMID 21641980)
- [Magnetite Nanoparticles co-treated with ferric oxide] results in increased expression of SAA3 mRNA (PMID 20540983)
- [Succimer binds to Magnetite Nanoparticles] which results in increased expression of SAA3 mRNA (PMID 21641980)
- [Succimer binds to Magnetite Nanoparticles] which results in decreased expression of SACM1L mRNA (PMID 21641980)
- [Succimer binds to Magnetite Nanoparticles] which results in decreased expression of SACS mRNA (PMID 21641980)
- [Succimer binds to Magnetite Nanoparticles] which results in increased expression of SAMD9L mRNA (PMID 21641980)
- [Succimer binds to Magnetite Nanoparticles] which results in decreased expression of SAP18 mRNA (PMID 21641980)
- [Succimer binds to Magnetite Nanoparticles] which results in increased expression of SAPCD1 mRNA (PMID 21641980)
- [Succimer binds to Magnetite Nanoparticles] which results in increased expression of SASH3 mRNA (PMID 21641980)
- [Succimer binds to Magnetite Nanoparticles] which results in decreased expression of SC5D mRNA (PMID 21641980)
- [Succimer co-treated with Magnetite Nanoparticles] results in decreased expression of SCAPER mRNA (PMID 26378955)
- [[Air Pollutants results in increased abundance of Particulate Matter] which results in increased abundance of Magnetite Nanoparticles] which results in increased ubiquitination of and results in increased degradation of and results in decreased expression of SCARB1 protein (PMID 35913497)
- [Succimer binds to Magnetite Nanoparticles] which results in decreased expression of SCD2 mRNA (PMID 21641980)
- [Succimer binds to Magnetite Nanoparticles] which results in increased expression of SCIN mRNA (PMID 21641980)
- [Succimer binds to Magnetite Nanoparticles] which results in decreased expression of SCYL3 mRNA (PMID 21641980)
- [Succimer binds to Magnetite Nanoparticles] which results in increased expression of SDC3 mRNA (PMID 21641980)
- [Succimer binds to Magnetite Nanoparticles] which results in increased expression of SDC4 mRNA (PMID 21641980)
- [Succimer binds to Magnetite Nanoparticles] which results in decreased expression of SELENBP1 mRNA (PMID 21641980)
- [Succimer binds to Magnetite Nanoparticles] which results in decreased expression of SELENOW mRNA (PMID 21641980)
- [Succimer binds to Magnetite Nanoparticles] which results in increased expression of SEMA3E mRNA (PMID 21641980)
- [Succimer binds to Magnetite Nanoparticles] which results in decreased expression of SEMA4A mRNA (PMID 21641980)
- [Succimer binds to Magnetite Nanoparticles] which results in increased expression of SEMA4C mRNA (PMID 21641980)
- [Succimer binds to Magnetite Nanoparticles] which results in increased expression of SEMA4G mRNA (PMID 21641980)
- [Succimer binds to Magnetite Nanoparticles] which results in decreased expression of SEMA5A mRNA (PMID 21641980)
- [Succimer binds to Magnetite Nanoparticles] which results in increased expression of SEMA7A mRNA (PMID 21641980)
- [Succimer binds to Magnetite Nanoparticles] which results in decreased expression of SENP7 mRNA (PMID 21641980)
- [Succimer co-treated with Magnetite Nanoparticles] results in decreased expression of SENP7 mRNA (PMID 26378955)
- [Succimer binds to Magnetite Nanoparticles] which results in decreased expression of SERBP1 mRNA (PMID 21641980)
- [Succimer binds to Magnetite Nanoparticles] which results in increased expression of SERINC2 mRNA (PMID 21641980)
- [Succimer binds to Magnetite Nanoparticles] which results in decreased expression of SERINC3 mRNA (PMID 21641980)
- [Succimer co-treated with Magnetite Nanoparticles] results in decreased expression of SERPINA7 mRNA (PMID 26378955)
- [Succimer co-treated with Magnetite Nanoparticles] results in decreased expression of SERPINB12 mRNA (PMID 26378955)
- [Succimer binds to Magnetite Nanoparticles] which results in increased expression of SERPINB1B mRNA (PMID 21641980)
- [Succimer co-treated with Magnetite Nanoparticles] results in increased expression of SERPINB1B mRNA (PMID 26378955)
- [Succimer co-treated with Magnetite Nanoparticles] results in increased expression of SERPINB5 mRNA (PMID 26378955)
- [Succimer binds to Magnetite Nanoparticles] which results in increased expression of SERPINB6B mRNA (PMID 21641980)
- [Succimer co-treated with Magnetite Nanoparticles] results in increased expression of SERPINB6B mRNA (PMID 26378955)
- [Succimer binds to Magnetite Nanoparticles] which results in decreased expression of SERPINB8 mRNA (PMID 21641980)
- [Succimer co-treated with Magnetite Nanoparticles] results in decreased expression of SERPINB8 mRNA (PMID 26378955)
- [Succimer binds to Magnetite Nanoparticles] which results in increased expression of SERPINB9 mRNA (PMID 21641980)
- [Succimer co-treated with Magnetite Nanoparticles] results in increased expression of SERPINB9 mRNA (PMID 26378955)
- [Succimer binds to Magnetite Nanoparticles] which results in increased expression of SERPINB9B mRNA (PMID 21641980)
- [Succimer co-treated with Magnetite Nanoparticles] results in increased expression of SERPINB9B mRNA (PMID 26378955)
- [Succimer co-treated with Magnetite Nanoparticles] results in decreased expression of SERPIND1 mRNA (PMID 26378955)
- [Succimer binds to Magnetite Nanoparticles] which results in increased expression of SERPINE1 mRNA (PMID 21641980)
- [Succimer co-treated with Magnetite Nanoparticles] results in increased expression of SERPINE1 mRNA (PMID 26378955)
- [Succimer binds to Magnetite Nanoparticles] which results in decreased expression of SESN1 mRNA (PMID 21641980)
- [Succimer binds to Magnetite Nanoparticles] which results in increased expression of SETD4 mRNA (PMID 21641980)
- [Succimer binds to Magnetite Nanoparticles] which results in decreased expression of SFI1 mRNA (PMID 21641980)
- [Succimer binds to Magnetite Nanoparticles] which results in decreased expression of SFPQ mRNA (PMID 21641980)
- [Succimer binds to Magnetite Nanoparticles] which results in decreased expression of SFRS3 mRNA (PMID 21641980)
- [Succimer binds to Magnetite Nanoparticles] which results in decreased expression of SH3GLB1 mRNA (PMID 21641980)
- [Succimer binds to Magnetite Nanoparticles] which results in increased expression of SIK3 mRNA (PMID 21641980)
- [Succimer binds to Magnetite Nanoparticles] which results in decreased expression of SKIL mRNA (PMID 21641980)
- [Succimer binds to Magnetite Nanoparticles] which results in increased expression of SLC11A1 mRNA (PMID 21641980)
- [Succimer co-treated with Magnetite Nanoparticles] results in increased expression of SLC11A1 mRNA (PMID 26378955)
- [Succimer binds to Magnetite Nanoparticles] which results in increased expression of SLC11A2 mRNA (PMID 21641980, 23086747)
- [Succimer co-treated with Magnetite Nanoparticles] results in increased expression of SLC11A2 mRNA (PMID 26378955)
- [Succimer binds to Magnetite Nanoparticles] which results in increased expression of SLC15A3 mRNA (PMID 21641980)
- [Succimer binds to Magnetite Nanoparticles] which results in decreased expression of SLC16A12 mRNA (PMID 23086747)
- [Succimer binds to Magnetite Nanoparticles] which results in decreased expression of SLC16A4 mRNA (PMID 21641980)
- [Succimer co-treated with Magnetite Nanoparticles] results in decreased expression of SLC1A4 mRNA (PMID 26378955)
- [Succimer binds to Magnetite Nanoparticles] which results in increased expression of SLC20A2 mRNA (PMID 21641980)
- [Succimer binds to Magnetite Nanoparticles] which results in increased expression of SLC22A4 mRNA (PMID 21641980)
- [Succimer binds to Magnetite Nanoparticles] which results in decreased expression of SLC25A23 mRNA (PMID 21641980, 23086747)
- [Succimer co-treated with Magnetite Nanoparticles] results in decreased expression of SLC25A23 mRNA (PMID 26378955)
- [Succimer binds to Magnetite Nanoparticles] which results in decreased expression of SLC25A26 mRNA (PMID 23086747)
- [Succimer binds to Magnetite Nanoparticles] which results in increased expression of SLC28A2 mRNA (PMID 21641980)
- [Succimer binds to Magnetite Nanoparticles] which results in increased expression of SLC31A2 mRNA (PMID 21641980)
- [Succimer co-treated with Magnetite Nanoparticles] results in increased expression of SLC31A2 mRNA (PMID 26378955)
- [Succimer binds to Magnetite Nanoparticles] which results in decreased expression of SLC38A2 mRNA (PMID 21641980, 23086747)
- [Succimer binds to Magnetite Nanoparticles] which results in increased expression of SLC40A1 mRNA (PMID 21641980, 23086747)
- [Succimer co-treated with Magnetite Nanoparticles] results in increased expression of SLC40A1 mRNA (PMID 26378955)
- [Succimer binds to Magnetite Nanoparticles] which results in decreased expression of SLC44A1 mRNA (PMID 21641980, 23086747)
- [Succimer binds to Magnetite Nanoparticles] which results in increased expression of SLC48A1 mRNA (PMID 21641980, 23086747)
- [Succimer binds to Magnetite Nanoparticles] which results in increased expression of SLC4A7 mRNA (PMID 21641980)
- [Succimer binds to Magnetite Nanoparticles] which results in decreased expression of SLC5A3 mRNA (PMID 21641980, 23086747)
- [Succimer binds to Magnetite Nanoparticles] which results in decreased expression of SLC6A12 mRNA (PMID 21641980, 23086747)
- [Succimer binds to Magnetite Nanoparticles] which results in decreased expression of SLC6A13 mRNA (PMID 21641980, 23086747)
- [Succimer binds to Magnetite Nanoparticles] which results in increased expression of SLC7A11 mRNA (PMID 21641980)
- [Succimer co-treated with Magnetite Nanoparticles] results in increased expression of SLC7A11 mRNA (PMID 26378955)
- [Succimer binds to Magnetite Nanoparticles] which results in increased expression of SLC9B2 mRNA (PMID 21641980)
- [Succimer binds to Magnetite Nanoparticles] which results in decreased expression of SLCO4A1 mRNA (PMID 21641980, 23086747)
- [Succimer binds to Magnetite Nanoparticles] which results in decreased expression of SLF1 mRNA (PMID 21641980)
- [Succimer binds to Magnetite Nanoparticles] which results in increased expression of SLFN2 mRNA (PMID 21641980)
- [Succimer binds to Magnetite Nanoparticles] which results in decreased expression of SLFN9 mRNA (PMID 21641980)
- [Magnetite Nanoparticles co-treated with ferric oxide] results in increased expression of SLPI mRNA (PMID 20540983)
- [Succimer binds to Magnetite Nanoparticles] which results in increased expression of SLPI mRNA (PMID 21641980)
- [Succimer binds to Magnetite Nanoparticles] which results in decreased expression of SLTM mRNA (PMID 21641980)
- [Succimer binds to Magnetite Nanoparticles] which results in decreased expression of SMAD6 mRNA (PMID 21641980)
- [Succimer co-treated with Magnetite Nanoparticles] results in decreased expression of SMAD6 mRNA (PMID 26378955)
- [Succimer binds to Magnetite Nanoparticles] which results in decreased expression of SMC2 mRNA (PMID 21641980)
- [Succimer binds to Magnetite Nanoparticles] which results in decreased expression of SMC6 mRNA (PMID 21641980)
- [Succimer co-treated with Magnetite Nanoparticles] results in decreased expression of SMG1 mRNA (PMID 26378955)
- [Succimer binds to Magnetite Nanoparticles] which results in decreased expression of SMPD4 mRNA (PMID 21641980)
- [Succimer co-treated with Magnetite Nanoparticles] results in decreased expression of SMPD4 mRNA (PMID 26378955)
- [Succimer binds to Magnetite Nanoparticles] which results in increased expression of SMYD4 mRNA (PMID 21641980)
- [Succimer co-treated with Magnetite Nanoparticles] results in increased expression of SMYD4 mRNA (PMID 26378955)
- [Succimer binds to Magnetite Nanoparticles] which results in decreased expression of SNHG1 mRNA (PMID 21641980)
- [Succimer binds to Magnetite Nanoparticles] which results in increased expression of SNORD123 mRNA (PMID 21641980)
- [Succimer binds to Magnetite Nanoparticles] which results in decreased expression of SNTA1 mRNA (PMID 21641980)
- [Succimer co-treated with Magnetite Nanoparticles] results in decreased expression of SNTA1 mRNA (PMID 26378955)
- [Succimer binds to Magnetite Nanoparticles] which results in decreased expression of SNX24 mRNA (PMID 21641980)
- [Succimer binds to Magnetite Nanoparticles] which results in decreased expression of SOAT1 mRNA (PMID 21641980)
- [Succimer binds to Magnetite Nanoparticles] which results in increased expression of SOCS3 mRNA (PMID 21641980)
- [Succimer co-treated with Magnetite Nanoparticles] results in increased expression of SORBS2 mRNA (PMID 26378955)
- [Succimer co-treated with Magnetite Nanoparticles] results in decreased expression of SORD mRNA (PMID 26378955)
- [Succimer co-treated with Magnetite Nanoparticles] results in decreased expression of SORL1 mRNA (PMID 26378955)
- [Succimer binds to Magnetite Nanoparticles] which results in decreased expression of SPAG9 mRNA (PMID 21641980)
- [Succimer binds to Magnetite Nanoparticles] which results in decreased expression of SPATA13 mRNA (PMID 21641980)
- [Succimer binds to Magnetite Nanoparticles] which results in decreased expression of SPDL1 mRNA (PMID 21641980)
- [Succimer binds to Magnetite Nanoparticles] which results in increased expression of SQOR mRNA (PMID 21641980)
- [Succimer binds to Magnetite Nanoparticles] which results in increased expression of SQSTM1 mRNA (PMID 21641980)
- [Succimer co-treated with Magnetite Nanoparticles] results in increased expression of SQSTM1 mRNA (PMID 26378955)
- [Succimer binds to Magnetite Nanoparticles] which results in increased expression of SRC mRNA (PMID 21641980)
- [Succimer co-treated with Magnetite Nanoparticles] results in increased expression of SRC mRNA (PMID 26378955)
- [Succimer binds to Magnetite Nanoparticles] which results in decreased expression of SREK1 mRNA (PMID 21641980)
- [Succimer binds to Magnetite Nanoparticles] which results in decreased expression of SRPK2 mRNA (PMID 21641980)
- [Succimer binds to Magnetite Nanoparticles] which results in decreased expression of SRSF10 mRNA (PMID 21641980)
- [Succimer binds to Magnetite Nanoparticles] which results in decreased expression of SRSF7 mRNA (PMID 21641980)
- [Succimer binds to Magnetite Nanoparticles] which results in increased expression of SRXN1 mRNA (PMID 21641980)
- [Succimer binds to Magnetite Nanoparticles] which results in decreased expression of SSB mRNA (PMID 21641980)
- [Succimer binds to Magnetite Nanoparticles] which results in decreased expression of SSR1 mRNA (PMID 21641980)
- [Succimer co-treated with Magnetite Nanoparticles] results in increased expression of ST18 mRNA (PMID 26378955)
- [Succimer binds to Magnetite Nanoparticles] which results in increased expression of ST3GAL1 mRNA (PMID 21641980)
- [Succimer co-treated with Magnetite Nanoparticles] results in increased expression of ST3GAL1 mRNA (PMID 26378955)
- [Succimer binds to Magnetite Nanoparticles] which results in increased expression of ST3GAL6 mRNA (PMID 21641980)
- [Succimer binds to Magnetite Nanoparticles] which results in decreased expression of ST6GAL1 mRNA (PMID 21641980)
- [Succimer binds to Magnetite Nanoparticles] which results in decreased expression of ST8SIA4 mRNA (PMID 21641980)
- [Succimer co-treated with Magnetite Nanoparticles] results in increased expression of STAC2 mRNA (PMID 26378955)
- [Succimer binds to Magnetite Nanoparticles] which results in decreased expression of STARD4 mRNA (PMID 21641980)
- [Succimer binds to Magnetite Nanoparticles] which results in decreased expression of STARD9 mRNA (PMID 21641980)
- [Succimer binds to Magnetite Nanoparticles] which results in decreased expression of STC2 mRNA (PMID 21641980)
- [Succimer co-treated with Magnetite Nanoparticles] results in increased expression of STEAP4 mRNA (PMID 26378955)
- [Succimer co-treated with Magnetite Nanoparticles] results in increased expression of STK26 mRNA (PMID 26378955)
- [Succimer binds to Magnetite Nanoparticles] which results in decreased expression of STRN3 mRNA (PMID 21641980)
- [Succimer binds to Magnetite Nanoparticles] which results in increased expression of STX11 mRNA (PMID 21641980)
- [Succimer binds to Magnetite Nanoparticles] which results in decreased expression of STXBP4 mRNA (PMID 21641980)
- [Succimer binds to Magnetite Nanoparticles] which results in decreased expression of STXBP5 mRNA (PMID 21641980)
- [Succimer binds to Magnetite Nanoparticles] which results in decreased expression of SULF2 mRNA (PMID 21641980)
- [Succimer co-treated with Magnetite Nanoparticles] results in decreased expression of SULF2 mRNA (PMID 26378955)
- [Succimer binds to Magnetite Nanoparticles] which results in decreased expression of SUV39H2 mRNA (PMID 21641980)
- [Succimer co-treated with Magnetite Nanoparticles] results in decreased expression of SUV39H2 mRNA (PMID 26378955)
- [Succimer binds to Magnetite Nanoparticles] which results in decreased expression of SUZ12 mRNA (PMID 21641980)
- [Succimer co-treated with Magnetite Nanoparticles] results in decreased expression of SUZ12 mRNA (PMID 26378955)
- [Succimer binds to Magnetite Nanoparticles] which results in increased expression of SYN1 mRNA (PMID 21641980)
- [Succimer binds to Magnetite Nanoparticles] which results in decreased expression of SYNCRIP mRNA (PMID 21641980)
- [Succimer binds to Magnetite Nanoparticles] which results in decreased expression of TAF15 mRNA (PMID 21641980)
- [Succimer binds to Magnetite Nanoparticles] which results in decreased expression of TAF1D mRNA (PMID 21641980)
- [Succimer co-treated with Magnetite Nanoparticles] results in increased expression of TAFA3 mRNA (PMID 26378955)
- [Succimer binds to Magnetite Nanoparticles] which results in increased expression of TAP1 mRNA (PMID 21641980)
- [Succimer binds to Magnetite Nanoparticles] which results in decreased expression of TARDBP mRNA (PMID 21641980)
- [Succimer binds to Magnetite Nanoparticles] which results in decreased expression of TBC1D4 mRNA (PMID 21641980)
- [Succimer binds to Magnetite Nanoparticles] which results in decreased expression of TBC1D5 mRNA (PMID 21641980)
- [Succimer binds to Magnetite Nanoparticles] which results in decreased expression of TBC1D8B mRNA (PMID 21641980)
- [Succimer binds to Magnetite Nanoparticles] which results in increased expression of TBXAS1 mRNA (PMID 21641980)
- [Succimer co-treated with Magnetite Nanoparticles] results in increased expression of TBXAS1 mRNA (PMID 26378955)
- [Succimer binds to Magnetite Nanoparticles] which results in increased expression of TCAM1 mRNA (PMID 21641980)
- [Succimer binds to Magnetite Nanoparticles] which results in decreased expression of TCF12 mRNA (PMID 21641980)
- [Succimer binds to Magnetite Nanoparticles] which results in decreased expression of TCF4 mRNA (PMID 21641980)
